MNXR191399: reduced coenzyme F420:oxygen oxidoreductase

Reaction: 2 coenzyme gamma-F420-2 (MNXM1364225) + 2 H2O (WATER) = 2 Reduced coenzyme F420 (MNXM1370085) + 8 H(+) (MNXM1) + O2 (MNXM735438)
Mass and charge balanced.
EC numbers: 1.5.3.22 (coenzyme F420H2 oxidase)

The same reaction in each source database:
- ModelSEED rxn40354 (reduced coenzyme F420:oxygen oxidoreductase): O2 + 2 Reduced coenzyme F420 = 2 H2O + 2 H+ + 2 Coenzyme F420
